Cited1 Deficiency Suppresses Intestinal Tumorigenesis
Cited1 Deficiency Suppresses Intestinal Tumorigenesis. Valérie Méniel, et al. PLoS Genet. 2013 Aug;9(8):e1003638. PMC3731217, F7

Loss of function of Apc is accompanied by multiple changes in gene expression, including upregulation of active β-catenin (dephospho-β-catenin), activation of Wnt and Cited1. Hence, immediately following deletion of Apc, Cited1 normally restrains the Wnt pathway at the level of β-catenin. We observe a range of rapid phenotypic changes. These include increase in proliferation and apoptosis and loss of differentiated cell types, also reduced migration, leading to the preferential retention of Apc deficient cells. These changes may all be considered pro-tumourigenic, leading to survival advantage of the tumour cell and decreased survival of the ApcMin/+ mouse compared to WT. Additional Cited1 deficiency leads to hyper-activation of Wnt signaling including upregulation of active β-catenin and an exaggerated Wnt phenotype including elevated proliferation, a further loss of cell differentiation, and most importantly increased cell death. The net effect of these changes is an increase in ApcMin/+ survival. This restraint imposed by Cited1 is consistent with a requirement for Cited1 to constrain Wnt activity to a level commensurate with optimal adenoma formation and maintenance, and provides one mechanism for tumour repression in the absence of Cited1.

Automatic matches of the figure's words to Homo sapiens gene names (unchecked): APC, CITED1, CTNNB1
